Rev3l (MGI:MGI:1337131)
Organism: Mus musculus
Type: Gene Ontology causal activity model

Annotated activities:
- Rev3l acts causally upstream of or within DNA repair [mutant phenotype: PMID 11884603]
Other statements:
- Rev3l (located in nucleolus) [direct assay: PMID 16129783]